# YAP3b regulon

Organism: Candida glabrata CBS138
Source: YEASTRACT+
Targets: 4 genes: 4 with DNA binding evidence, 0 with expression evidence, 0 with both
Sign: positive means that the factor raises the gene's expression

ChIP (direct evidence; PMID 27242683). Strain CBS138. Condition: Control. Genes bound (4):
CAGL0H01144g, CAGL0H01177g, PST2, CAGL0K11880g

Systematic name: CAGL0M10087g
